Target: ZNF765
Organism: Homo sapiens
Identifier: Q7L2R6
Protein name: Zinc finger protein 765

Regulation collected from pathway and interaction resources:
Signalling regulators without a cited paper, each activates ZNF765: BUB1, CLK1, CSNK2A1, FGFR2, NEK3, STK17A [Wang]
Binding partners, no direction known: TRIM28 [HINT, IntAct; PMID 31403225, 33961781]

Intercellular roles and location: intracellular